Escherichia coli K-12 MG1655: enzymatic reactions outside pathways, EC 1.2

Source: EcoCyc

Reactions:
- pyruvate + coenzyme A + an oxidized flavodoxin + H+ <=> acetyl-CoA + CO2 + a reduced flavodoxin (EC 1.2.7.1; PYFLAVOXRE-RXN)
   enzyme: pyruvate-flavodoxin oxidoreductase, encoded by ydbK (b1378); cofactors: thiamine diphosphate; evidence: computational, experimental, PMID 12952533, 24025246. Note: The activity was measured in crude extracts, substituting methyl viologen as the electron acceptor in place of flavodoxin/ferredoxin [PMID 24025246].
- pyruvate + coenzyme A + 2 oxidized ferredoxin <=> acetyl-CoA + CO2 + 2 reduced ferredoxin + H+ (EC 1.2.7.1; PYRUFLAVREDUCT-RXN)
   enzyme: pyruvate:ferredoxin oxidoreductase, gene not recorded (protein PYRUFLAVREDUCT-MONOMER); cofactors: thiamine diphosphate; evidence: experimental, PMID 7042345
- benzaldehyde + 2 ferricyanide + H2O => benzoate + 2 ferrocyanide + 3 H+ (EC 1.2.98; RXN-24038; location: periplasm)
   enzyme: aldehyde dehydrogenase, encoded by paoC (b0284) + paoB (b0285) + paoA (b0286); Km benzaldehyde 659 µM; kcat benzaldehyde 1098 /s; evidence: experimental, PMID 27622978
- an aldehyde + an oxidized electron acceptor + H2O <=> a carboxylate + a reduced electron acceptor + H+ (EC 1.2.99.6; CARBOXYLATE-REDUCTASE-RXN; location: periplasm)
   enzyme: aldehyde dehydrogenase, encoded by paoC (b0284) + paoB (b0285) + paoA (b0286); cofactors: [4Fe-4S] iron-sulfur cluster, [2Fe-2S] iron-sulfur cluster, FAD, cytidylyl molybdenum cofactor; evidence: experimental, PMID 19368556
- cinnamaldehyde + 2 ferricyanide + H2O => trans-cinnamate + 2 ferrocyanide + 3 H+ (EC 1.2.98; RXN-24042; location: periplasm)
   enzyme: aldehyde dehydrogenase, encoded by paoC (b0284) + paoB (b0285) + paoA (b0286); Km cinnamaldehyde 63 µM; kcat cinnamaldehyde 84 /s; evidence: experimental, PMID 19368556
- 3-hydroxypropionaldehyde + NAD(P)+ + H2O => 3-hydroxypropanoate + NAD(P)H + 2 H+ (EC 1.2.1.99; RXN0-5455)
   enzyme: 3-hydroxypropionaldehyde dehydrogenase, encoded by puuC (b1300); Km NAD+ 60 µM, 3-hydroxypropionaldehyde 490 µM; evidence: experimental, PMID 18668238. Note: NAD+ is the preferred cosubstrate, but the enzyme can utilize NADP+ at lower efficiency, depending on the substrate [PMID 18668238].
- acetaldehyde + NADP+ + H2O => acetate + NADPH + 2 H+ (EC 1.2.1.4; RXN0-3962)
   enzyme: acetaldehyde dehydrogenase, encoded by aldB (b3588); cofactors: Mg2+; Km acetaldehyde 2.5 µM, NADP+ 102 µM; evidence: experimental, PMID 15659684
